Regulon: HmgQ regulon
Species: Shewanella putrefaciens CN-32
Database: RegPrecise 3
Biological process: Tyrosine degradation
Effector: 4-hydroxyphenylpyruvate
Regulator family: LysR
Regulator locus tag: Sputcn32_1672
Regulog: HmgQ - Shewanellaceae
Regulator type: Transcription factor
Regulation mode: activator (repressor)
Size: 3 genes in 2 operons
Method: comparative genomics reconstruction; positions are relative to the first gene's start codon

Regulated operons:
- hmgQ. Site: ATCTAAAAAATAGAT at -79 (score 5.6). Genes: hmgQ (Sputcn32_1672): Tyrosine degradation transcriptional regulator, LysR family.
- hmgA-hpd. Site: ATCTATTTTTTAGAT at -128 (score 5.6). Genes: hmgA (Sputcn32_1671): Homogentisate 1,2-dioxygenase (EC 1.13.11.5); hpd (Sputcn32_1670): 4-hydroxyphenylpyruvate dioxygenase (EC 1.13.11.27).
